Ortholog: putative glycosyltransferase
KEGG ortholog K13670
Symbol: pimF
EC: 2.4.-.-

Functional classification:
  KEGG Orthology (KO) > Not Included in Pathway or Brite > Unclassified: metabolism > Enzymes with EC numbers

Genes in model organisms:
  Mycobacterium tuberculosis H37Rv: Rv1500

Cross-references:
  COG: COG0463
  CAZy: GT2

References:
  Malm S et al. In vitro and in vivo characterization of a Mycobacterium tuberculosis mutant deficient in glycosyltransferase Rv1500. Int J Med Microbiol 298:645-55 (2008) doi:10.1016/j.ijmm.2008.03.010
